Possible Homo sapiens genes, matched automatically to the figure's text: RASA1, PAEP

Caption: Comparison of dominant metabolic pathways during (a) amino acid and (b) carbohydrate synthesis. Photosynthesis generates ATP and NADPH (green box). (a) During amino acid synthesis, most of this photosynthate enters the Calvin cycle to produce glyceraldehyde-3-phosphate (GAP), which is the initial substrate for the 20 amino acids. The process generates reductant (yellow circles with ‘+’), ATP (pink circles with ‘P’) and CO2 (blue circles), while some steps also consume ATP and reductant (red arrows). In prokaryotes, the citric acid cycle is incomplete between 2-oxoglutarate and succinyl-CoA (green dashed arrow). Some lipids are also produced during amino acid synthesis but not storage carbohydrates. (b) During carbohydrate synthesis, the glycolytic pathway is downregulated and photosynthate is used directly for other cell activities (blue box). 3-PGA, 3-phosphoglyceric acid; PEP, phosphoenolpyruvate. For simplicity, histidine, which is synthesized from PRPP (5-phosphoribosyl-1-pyrophosphate), ATP and glutamine, is depicted in (a) as deriving from glutamine. PRPP derives from ribose-5-phosphate which is primarily formed by the pentose phosphate pathway. The pentose phosphate pathway is not shown in this figure, but is another important pathway for generating ATP and reductant at the expense of GAP, while releasing CO2.
Paper: Evolved physiological responses of phytoplankton to their integrated growth environment. Michael J Behrenfeld, et al. Philos Trans R Soc Lond B Biol Sci. 2008 Aug 27;363(1504):2687-2703. PMC2606763, F5
Pathway figure: Comparison of dominant metabolic pathways during (a) amino acid and (b) carbohydrate synthesis
